Ergothioneine biosynthesis in Aspergillus oryzae (strain ATCC 42149 / RIB 40) (Yellow koji mold)

Class: Amino-acid biosynthesis

Member: Ergothioneine biosynthesis protein A, gene egt1, UniProt Q2UD95, EC 2.1.1.44, 1.21.3.10
  L-histidine + 3 S-adenosyl-L-methionine => hercynine + 3 S-adenosyl-L-homocysteine + 3 H(+) [RHEA:38471]
  hercynine + L-cysteine + O2 => S-(hercyn-2-yl)-L-cysteine S-oxide + H2O [RHEA:42704]
  Cofactors: Fe(2+)
  Function: Protein required for the biosynthesis of ergothioneine (ERG), an unusual thio-histidine betaine amino acid that acts as an antioxidant against peroxide in conidia and contributes to conidial longevity (By similarity). Catalyzes the SAM-dependent triple methylation of the alpha-amino group of histidine to form hercynine and subsequent conjugation with cysteine and oxygen to form hercynylcysteine sulfoxide, the first two steps in the biosynthesis pathway of ergothioneine (By similarity). Aspergillus oryzae produced only small amounts of ERG (PubMed:30286703).
  Evidence for the pathway: by similarity
Member: Hercynylcysteine sulfoxide lyase, gene egt2, UniProt Q2UF99, EC 4.4.1.-
  S-(hercyn-2-yl)-L-cysteine S-oxide + AH2 + H(+) => ergothioneine + pyruvate + A + NH4(+) [RHEA:42688]
  Cofactors: pyridoxal 5'-phosphate
  Evidence for the pathway: by similarity
